# CD666
Type: synthetic organic

Targets:
- Retinoic acid receptor-α [RARA] (agonist; pKd 5.7; human; PMID 1323296)
- Retinoic acid receptor-β [RARB] (agonist, selective; pKd 5.6; human; PMID 1323296)
- Retinoic acid receptor-γ [RARG] (agonist; pKd 7.2; human; PMID 1323296)